Complex: Serine-palmitoyltransferase (SPTLC1, SPTLC2, SPTLC3) complex
Species: Homo sapiens
Database: CORUM
Description: SPT (serine palmitoyltransferase) catalyses the rate-limiting step for the de novo synthesis of sphingolipids. It is concluded that the functional SPT is not a dimer, but a higher organized complex, composed of three distinct subunits (SPTLC1, SPTLC2 and SPTLC3) with a molecular mass of 480 kDa. The stoichiometry of SPTLC2 and SPTLC3 seems not to be fixed and is probably changed dynamically in dependence of the tissue specific SPTLC2 and SPTLC3 expression levels. A model of an octameric SPT structure is proposed.
Synonyms: LCB1-LCB2-SPTLC2L complex; SPT complex
Functions: palmitoyltransferase complex; endoplasmic reticulum; palmitoyltransferase activity; sphingolipid biosynthetic process
Cell line: HEK-293 cells; human placenta extract
Purification: chromatography technology; pull down; blue native page
Reference: PMID 17331073

Subunits (3):
- SPTLC2 (serine palmitoyltransferase long chain base subunit 2): Serine palmitoyltransferase 2
- SPTLC1 (serine palmitoyltransferase long chain base subunit 1): Serine palmitoyltransferase 1
- SPTLC3 (serine palmitoyltransferase long chain base subunit 3): Serine palmitoyltransferase 3
